MNXR173261: Caffeoyl-CoA:isocitrate 3-O-(3,4-dihydroxycinnamoyl)transferase

Reaction: (E)-caffeoyl-CoA (MNXM1369521) + 3 H(+) (MNXM1) + D-erythro-isocitrate (MNXM3963) = CoA (MNXM727276) + 2-caffeoylisocitric acid (MNXM735957)
Mass and charge balanced.
EC numbers: 2.3.1.126 (isocitrate O-dihydroxycinnamoyltransferase)

The same reaction in each source database:
- ModelSEED rxn15283 (Caffeoyl-CoA:isocitrate 3-O-(3,4-dihydroxycinnamoyl)transferase; R01946): Caffeoyl-CoA + D-erythro-Isocitric acid = CoA + 2-Caffeoylisocitrate
